Organism: Homo sapiens
Source: UniProt tissue, tissue

Members (4):
- FGF2, NLRP5, PAEP, PRKCE

Category: Cumulus cells